Candidate Homo sapiens genes, from OCR of the figure and alias matching: PFKFB3, PC, IAPP

Caption: Scheme and working model. a Schematic of the metabolic changes in β-cells overexpressing rIAPP, hIAPP, or hIAPP silenced for PFKFB3. In comparison with INS 832/13 overexpressing rIAPP, cells transduced with hIAPP show fragmentation of the mitochondrial network and upregulation of glycolysis with lactate production. PFKFB3 siRNA partly reverts these metabolic changes in cells overexpressing hIAPP. b Working model illustrating hIAPP toxicity induces increased β-cell cytosolic [Ca2+], initially most likely as a consequence of the nonselective membrane permeability at the ER. In response to high cytosolic [Ca2+], mitochondria adopt a defensive fragmented posture leading to reduced TCA momentum and metabolic pseudo-hypoxia important for activation of HIF1α and its target PFKFB3. PFKFB3 enhances the aerobic glycolysis that diverts pyruvate into lactate and stimulates the pentose phosphate pathway to forge repair. However, glycolysis also produces ATP that may sustain the closure of the K(ATP) channels and concomitantly, Ca2+ influx
Paper: IAPP toxicity activates HIF1α/PFKFB3 signaling delaying β-cell loss at the expense of β-cell function. Chiara Montemurro, et al. Nat Commun. 2019;10:2679. PMC6581914, Fig. 10
Pathway figure: Scheme and working model
